An enzyme

[Reaction]
  CTP + molybdenum cofactor = diphosphate + cytidylyl molybdenum cofactor

[Reactions in KEGG]
  Molybdoenzyme molybdenum cofactor + CTP <=> Cytidylyl molybdenum cofactor + Diphosphate (R11582)

[Substrates]
  CTP; molybdenum cofactor

[Products]
  diphosphate; cytidylyl molybdenum cofactor

[Pathways]
  Folate biosynthesis (map00790)
  Metabolic pathways (map01100)

This enzyme is molybdenum cofactor cytidylyltransferase.
EC 2.7.7.76
Class: Transferases > Transferring phosphorus-containing groups > Nucleotidyltransferases
Systematic name: CTP:molybdenum cofactor cytidylyltransferase
Also called: MocA; CTP:molybdopterin cytidylyltransferase; MoCo cytidylyltransferase; Mo-MPT cytidyltransferase

[Comment]
  Catalyses the cytidylation of the molybdenum cofactor. This modification occurs only in prokaryotes. Divalent cations such as Mg2+ or Mn2+ are required for activity. ATP or GTP cannot replace CTP.

[Orthologs]
  molybdenum cofactor cytidylyltransferase (mocA, K07141): E. coli mocA

[History]
  EC 2.7.7.76 created 2011

[References]
  Neumann M et al. MocA is a specific cytidylyltransferase involved in molybdopterin cytosine dinucleotide biosynthesis in Escherichia coli. J Biol Chem 284:21891-8 (2009) PMID:19542235
  Neumann M et al. Molybdopterin dinucleotide biosynthesis in Escherichia coli: identification of amino acid residues of molybdopterin dinucleotide transferases that determine specificity for binding of guanine or cytosine nucleotides. J Biol Chem 286:1400-8 (2011) PMID:21081498
